Organism: Saccharomyces cerevisiae S288c
Source: YEASTRACT+
Targets: 909 genes: 0 with DNA binding evidence, 909 with expression evidence, 0 with both
Sign: positive means that the factor raises the gene's expression

Microarray analysis - WT vs TF Deletion (indirect evidence; Reimand 2010, PMID 20385592). Strain BY4741; S288C; R1158. Condition: Standard YPD conditions Dataset ewxtracted from The Longhorn Array Database (LAD). Transcription factor gene deletion. Genes positively regulated (411):
PAU8, PHO3, PHO5, TEF2, ADH5, TOS1, GDT1, PGI1, YBR220C, PDB1, ARO4, TSC10, SSH1, SNF5, VBA2, PHO89, YBR300C, HMLALPHA1, YCL065W, HIS4, FUS1, LEU2, ADY2, PGK1, YCR013C,
MATALPHA1, YCR041W, RRT12, THR4, PAT1, TUP1, SSB1, YDL211C, PPH22, BPL1, VCX1, BDF2, SLC1, YDL041W, NOP1, YDR010C, RPL4B, KCS1, RPS11A, HEM13, TGL2, ILT1, RLI1, GIS1, TMS1,
SWF1, CCW22, SAN1, SSY1, HSP42, HMO1, YDR187C, CCT6, NUP42, HEM1, RTN1, LYS4, EXG2, YDR274C, PHM6, YDR338C, ATO3, CIN10, HPT1, SSN2, PHO8, LCD1, PAU10, AFG1, GDA1,
ANP1, URA3, YND1, GCD11, GLN3, FCY2, FCY21, SER3, MET6, DSE1, YER135C, OXA1, MYG1, PDA1, ACT1, FRS2, FAR7, RET2, HXK1, ADH4, ZRT1, HXK2, ADE57, VRG4, YGL199C,
YGL193C, CDC55, ARO2, FLC3, SCS3, RMD9, MF(ALPHA)2, HEM2, YGL039W, SCW11, PEX31, YGR011W, ADE6, TPC1, MEP1, ASN2, YGR137W, CBF2, CYS4, YGR176W, TYS1, TDH3, ADE3, ZPR1, RPS0A,
ENO1, TNA1, YGR269W, CWC22, MUP3, GUT1, OCA5, AIM17, YLF2, YHL012W, MRP4, LAG1, THR1, VMA16, ERC1, YHR049C-A, SSZ1, STE12, HXT4, DMA1, YCK1, DSE2, RTT107, ENO2, GND1,
PTH1, AIM18, PHO12, IMD2, PAU14, YIL175W, SUC2, UBP7, RRD1, MLP2, ATG32, QDR2, SLM1, ICE2, YIL086C, SER33, HOP1, GPP1, PCL7, RPL2B, DAL7, OPT1, RPS14B, RBH1, HSP150,
CIS3, LCB3, YJL118W, GSH1, MAD3, SAG1, TDH2, YJR015W, YJR020W, YJR115W, TDA4, STE24, ATP2, YJR124C, PMT4, RPS4A, YJR146W, HMS2, BAT2, YKL223W, URA1, SAC1, STE3, YKL177W, ZRT3,
TPO5, PIR1, PIR3, YKL162C-A, CTK1, RMA1, PRR1, MDH1, TEF4, FBA1, IXR1, SWD2, YKR012C, TIF1, PAU18, MMP1, SSA2, PSR1, ADE16, YLR030W, PAU23, AFB1, YLR041W, RPS0B, SHM2,
PER33, EMP70, ALT1, GEP5, CHA4, ICT1, ZRT2, SLS1, SAM1, HSP60, CTS1, YLR302C, MET17, NMA1, MID2, YLR339C, RPP0, TAL1, ILV5, ADE13, ELO3, YLR374C, STP3, SEC61, YLR379W,
CSR1, SFP1, INA1, IMD3, MRPL4, ERO1, RSC9, PHO84, ATR1, CTK3, IMD4, PRM6, NSE5, OST6, YML018C, PLB2, SEC59, MRPL3, MSN2, MCM1, BUB2, ISF1, ADH3, ASC1, YMR119W-A,
ADE17, DLT1, GAT2, MME1, EAR1, TOM40, PFK2, GAS3, ESC1, YHM2, FAA4, RSN1, ADE4, ADH2, PSE1, ELP6, ERR3, EGT2, KRE1, VNX1, MCK1, TOS6, CAF40, SEC21, PRM1,
NRD1, ADE12, WHI3, YNL190W, TDA7, INN1, EOS1, NIS1, SUN4, POR1, MSG5, CRZ1, PUB1, PHO91, AGA1, FPK1, HOL1, YNR061C, DSE4, COS10, PAU6, PFK27, MDH2, SMF1, IZH4,
ADH1, PRS5, SPE2, PHO80, SLG1, TIR4, AKR2, RPL3, MSA1, ALG8, TGL5, LPX1, ECM3, YOR170W, DED1, MCT1, YOR248W, GCD1, DGK1, SCD5, MRS2, MEK1, GDH1, ATF1, FEX1,
ERR1, PAU21, ERR2, FEX2, DIP5, YAH1, YPL251W, YPL247C, MF(ALPHA)1, MRN1, PPQ1, KES1, RPL5, TBF1, SSU1, RLM1, GPI2, DIG1, PMA2, SVL3, IRC15, CMR3, YME1, YPR027C, GLN1,
SMK1, TKL1, MDM36, YPR096C, TMH18, RPC40, MEP3, PIN3, VPS4, RPO26, GDH3, PTA1, CDC19, MYO4, FUN26, CCR4, TPD3, SYN8, CYS3, ADE1, KIN3, YAR068W, PHO11, YAR075W, HEK2,
SCT1, IPP1, RPL4A, RPS11B, TIP1, YJL086C, ALY2, TDH1, YGR109W-A, YHL009W-B, YAL069W

Microarray analysis - WT vs TF Deletion (indirect evidence; Reimand 2010, PMID 20385592). Strain BY4741; S288C; R1158. Condition: Standard YPD conditions Dataset ewxtracted from The Longhorn Array Database (LAD). Transcription factor gene deletion. Genes negatively regulated (498):
YBR089W, TIM12, CMD1, YBR137W, ARA1, APD1, CNS1, YSY6, ARL1, SEC66, EHT1, AIM4, ERV15, VVS1, GPX2, SRB6, RIB5, YBR277C, DPB3, MRPL27, KRR1, FYV5, SPB1, KTA1, GRX1,
MXR2, BUD3, MRPL32, TAH1, AHC2, HMRA1, YCR097W-A, NHP2, MGT1, RPL35A, RPL41A, SAS10, YDL152W, RPL35B, RDI1, RPL41B, EXP1, DUN1, RPL31A, RPS29B, MRP10, GPM2, YDL011C, ATP16, MCD1,
YRB1, EMC10, PAA1, SSS1, RRP1, SPO71, TAF10, CSN9, CAB5, GTB1, GLO2, RTT103, HNT2, IPK1, TIM11, SKP1, FCF1, CNL1, SEM1, ESF1, FRQ1, LSM6, RRP17, RPS17B, PPN1,
MFA1, SDC1, DIG2, ITR1, RPL37B, PLM2, SAM2, SMT3, QCR7, SOM1, UBC8, NOP16, PRE1, SBH2, CHO1, CHZ1, KRE29, ERG28, CAJ1, GPP2, RNR1, TDA2, RAD51, VFA1, RPS26B,
MAG1, LSM5, SNO3, SNZ3, THI5, CAF16, STE2, BUD27, HSP12, LOC1, YPI1, MIC19, YFR018C, ECO1, RPL29, YFR035C, ANK1, MTC3, COX13, SPC105, MMS2, ALG13, AGA2, RPL24A, CGR1,
ERG4, LEU1, TFG2, VMA7, ERV1, ACB1, YGR114C, YGR115C, RPS23A, PRE9, VPS62, RPL24B, YGR151C, YGR153W, RBG2, RNR4, TIM13, CIR1, TRX2, SLI1, RSM27, LSC2, FOL2, PXR1, VMR1,
GPA1, TIM10, RPL27A, ARG4, RPS27B, YHI9, CUP1-1, CUP1-2, PCL5, NOP10, LRP1, LSM12, RPL42B, RPC10, BAT1, TPM2, RRT14, YIL067C, RNR3, EMC5, FAF1, SNL1, BAR1, URM1, BET1,
DJP1, MSL1, ELO1, BUD19, GON7, QCR8, INO1, RPA34, RPB4, ALB1, ASF1, RNR2, COX16, TMA22, BNA1, KCH1, TMH11, STE18, YJR087W, RPL43B, URA8, SGM1, TIM8, MGM101, THI11,
STE6, YKT6, EBP2, ELF1, LTV1, MRP8, CMC1, SRP21, OAC1, VPH2, SBA1, RAD27, APE1, UTP11, YJU2, MIF2, MUD2, YKL069W, YNK1, YKL063C, MDM35, CSE4, PRI2, VPS24, NFU1,
MAK11, CAP1, SFT1, NTR2, ECM4, RIX7, SDO1, SNF7, SMF3, YLR036C, COX12, TRX1, STU2, EMA19, FCF2, BUD28, SPC3, FYV7, CDC45, YLR108C, AHP1, USB1, CKI1, TIS11, RMP1,
SMD3, RPS31, UPS2, APS1, YLR171W, RPL37A, YKE2, RSA3, YLR225C, TOP3, SSP120, VPS63, YPT6, TMA7, BOP2, SMD2, RPS30A, COQ11, SEC72, YHC1, ECM38, HRI1, UBC12, YLR326W, RPS25B,
GAS2, YLR349W, SMC6, RPS29A, RPN13, TSR2, CAR2, LSM3, COQ5, ZDS2, YML108W, TAF13, YML089C, ATP18, CFF1, BET5, FPR3, POB3, HUG1, SPC2, RCF1, ERV25, MRPL39, ERG6, AIM34,
BUD22, TAP42, SUB1, ARA2, IOC4, CSM3, ARG7, TVP18, SDD2, VPS20, SNZ1, SRT1, CIN4, FPY1, ADD37, MRPS17, MRPL24, RPL36A, VTI1, RAD14, SCJ1, MRPL44, ORA1, RPS10B, RNT1,
YMR245W, HOR7, COX7, TIF11, SAP30, TMA23, PRM15, YKU70, MRPL33, GLC8, SNO2, SNZ2, THI12, KRI1, MRPS18, PUS4, YNL266W, LTO1, ATX1, SUI1, PDR16, YNL228W, JJJ1, IES2, YNL195C,
BNI5, IBD2, RPL42A, CUZ1, YNL150W, PGA2, LSM7, YNL146W, YNL115C, NOP15, RHO2, YNL089C, SAL1, PMS1, TPM1, TOM7, SNI445, HHF2, DOM34, RPC34, MPP6, YNR025C, HUB1, RSM19, ESF2,
BIO5, AIF1, PSF3, GAS4, RPL25, SKM1, MSB4, ZEO1, INO4, TRM10, ATP19, SDH5, ARG1, PSH1, DDR2, MIM1, TLG2, ESC8, UTP23, TSR3, HSP10, SFM1, TOM6, CDC21, BUD21,
VPS21, RPS30B, PEX27, TOA1, SLK19, HIS3, RPB10, AIM41, ODC2, YOR225W, ISU2, RPL33B, TMA16, NAT5, CDC31, HNT3, RPN8, RBL2, MOD5, YOR277C, FSH3, PLP2, YOR282W, YOR283W, RDL1,
RRP36, MPD1, RPS10A, BIL1, RRG7, SNU66, COT1, HSH49, SNC2, YOR338W, YOR345C, SNX3, SCP1, FIT2, FIT3, ATP15, ACM1, YAR1, CHP1, LEA1, GUP2, CTI6, DAP1, NOP53, RPL33A,
YPL142C, ODC1, CAR1, YPL108W, DPC25, MSD1, GLR1, YPL077C, YPL071C, MFM1, KTR6, OAZ1, YPL044C, NOP4, MRPS16, SNF8, HAT1, YPR015C, DSS4, RLF2, ATP20, ERV2, YPR050C, FCY1, LTP1,
POP5, SNC1, MAK16, RFA1, YAR053W, MIX23, SRO77, MRP21, PRX1, IAI11, SEC17, YBL028C, LSM2, POP8, LAA2, HHF1, GRX7, YBR053C, ALG14, SLM4, RPL19A, ICS3, YHL009W-A

Regulon: TAF14 regulon
Systematic name: YPL129W
Product: TATA-binding protein-associated factor TAF14
